Chang2010_Reduced_Kidney_FBA (BioModels MODEL1011080004): Reactions with no subsystem
Organism: Homo sapiens
8 reactions.

1. urea,watercotransport (UREAt5)
   H2O [extracellular] + Urea [extracellular] -> H2O [cytoplasm] + Urea [cytoplasm]

2. Renal_fxn_w_abs
   ATP [cytoplasm] + cAMP [cytoplasm] + H2O [cytoplasm] + Prostaglandin D2 [cytoplasm] + Tryptamine [cytoplasm] + Urate [cytoplasm] + Urea [cytoplasm] + Prostaglandin I2 [cytoplasm] + 1-alpha,25-Dihydroxyvitamin D3 [cytoplasm] -> Acetate [extracellular] + ADP [cytoplasm] + L-Alanine [extracellular] + L-Arginine [extracellular] + L-Asparagine [extracellular] + L-Aspartate [extracellular] + Calcium [extracellular] + Citrate [extracellular] + Chloride [extracellular] + L-Cysteine [extracellular] + D-Glucose [extracellular] + L-Glutamine [extracellular] + L-Glutamate [extracellular] + Glycine [extracellular] + Reduced glutathione [extracellular] + H2O [extracellular] + H+ [cytoplasm] + H+ [extracellular] + Bicarbonate [extracellular] + L-Histidine [extracellular] + L-Isoleucine [extracellular] + potassium [extracellular] + L-Leucine [extracellular] + L-Lysine [extracellular] + L-Methionine [extracellular] + Sodium [extracellular] + Oxalate [extracellular] + L-Phenylalanine [extracellular] + Phosphate [cytoplasm] + Phosphate [extracellular] + L-Proline [extracellular] + L-Serine [extracellular] + L-Threonine [extracellular] + L-Tryptophan [extracellular] + L-Tyrosine [extracellular] + L-Valine [extracellular] + L-Carnosine [extracellular]

3. CARNt
   L-Carnosine [extracellular] <-> L-Carnosine [cytoplasm]

4. Prostaglandin I2 transport (ER) (PROSTGI2tr)
   Prostaglandin I2 [endoplasmic_reticulum] <-> Prostaglandin I2 [cytoplasm]

5. Prostaglandin I2 transport (PROSTGI2t)
   Prostaglandin I2 [cytoplasm] <-> Prostaglandin I2 [extracellular]

6. VITDtm
   1-alpha,25-Dihydroxyvitamin D3 [mitochondrion] <-> 1-alpha,25-Dihydroxyvitamin D3 [cytoplasm]

7. VITDt
   1-alpha,25-Dihydroxyvitamin D3 [cytoplasm] <-> 1-alpha,25-Dihydroxyvitamin D3 [extracellular]

8. ATP maintenance requirement (ATPM), EC 3.6.1.15, 3.6.1.3, 3.6.1.5
   ATP + H2O -> ADP + H+ + Phosphate  (cytoplasm)